# SIK1 (salt inducible kinase 1)

Organism: Homo sapiens
Source: PhosphoSitePlus regulatory sites

Modified sites with a known effect (3):
- T182 phosphorylation: KSGEPLStWCGSPPY | domain Pkinase | function: intracellular localization | PMID 33013689
- S435 phosphorylation: VFRPRPVsPSSLLDT | function: protein degradation; molecular association, regulation; ubiquitination; intracellular localization; enzymatic activity, inhibited; phosphorylation | process: carcinogenesis, induced; apoptosis, altered; cell growth, induced; transcription, induced; signaling pathway regulation | protein binding: 14-3-3 zeta (induced); 14-3-3 epsilon (induced); 14-3-3 eta (induced); PIN1 (induced); 14-3-3 beta (induced); 14-3-3 theta (induced); 14-3-3 gamma (induced); ITCH (induced) | PMID 36806887
- S575 phosphorylation: FQEGRRAsDTSLTQG | function: intracellular localization | PMID 22462548

Protein type: EC 2.7.11.1; KINASE; Kinase, protein; Motility/polarity/chemotaxis; Protein kinase, CAMK; Protein kinase, Ser/Thr (non-receptor); Tumor suppressor
UniProt: P57059
